Pancreatic Islet Inflammation: An Emerging Role for Chemokines
Pancreatic Islet Inflammation: An Emerging Role for Chemokines. J. Jason Collier, et al. J Mol Endocrinol. ;59(1):R33-R46. PMC5505180, Figure 1

Many signals converge on the NF-κB and STAT1 pathways to coordinately reprogram beta cells at a transcriptional level, leading to inflammation-based changes in insulin secretion, β-cell mass, or both. PRRs can be either cell surface based, such as Toll-like receptor-2 and -4 or positioned intracellularly (e.g., Toll-like receptor-3, NOD1, NOD2, etc.). TNF-α and IL-1 signal through specific cell surface receptors (receptor not shown) and converge on the NF-κB pathway. The interferon family of cytokines signals through cell surface receptors that activate JAK-STAT pathways. Activation of COX2 produces prostaglandins, which may influence leukocyte activity. Cytokine-mediated increases in iNOS elevate intracellular production of nitric oxide, which acts as a rheostat for insulin secretion. COX2: cyclooxygenase-2; IFNs: interferons alpha, beta, and gamma; iNOS: inducible nitric oxide synthase; PRR: pattern recognition receptors.
